Regulog: AcnR - Nocardiaceae
Species: Nocardiaceae
Database: RegPrecise 3
Biological process: Tricarboxylic acid cycle
Effector: Citrate
Regulator family: TetR
Regulator type: Transcription factor
Regulation mode: repressor
Genomes: Rhodococcus sp. RHA1 (3 genes); Rhodococcus erythropolis PR4 (3 genes); Nocardia farcinica IFM 10152 (3 genes); Rhodococcus opacus B4 (3 genes)
Most common sites: CAGGACAAGCGTACTG, CAGTACGCTTGTCTTG, CAGTACGCTCGTCTTG

Regulated gene orthologs, most conserved first:
- acnA (Aconitate hydratase (EC 4.2.1.3)): 4 of 4 genomes (RHA1_ro07207, RER_30680, nfa34830, ROP_69950)
- acnR (Aconitase gene transcriptional regulator AcnR, TetR family): 4 of 4 genomes (RHA1_ro07206, RER_30670, nfa34840, ROP_69940)
- icd (Isocitrate dehydrogenase [NADP] (EC 1.1.1.42)): 4 of 4 genomes (RHA1_ro06238, RER_20050, nfa9230, ROP_62970)
